iPLA2-VIA, calcium-independent phospholipase A2 VIA (Drosophila melanogaster)
============================================================

Lipid-related gene in the LIPID MAPS Proteome Database (LMP008853). Gene ID 39160. UniProt Q9VT60, Q7KUD4.

Synonyms: CG6718; Dmel\CG6718
Map Location: 67C11-67C11
Similarity: Contains 6 ANK repeats.
Similarity: Contains patatin domain.
GO function: phospholipase A2 activity (IEA)
GO process: lipid metabolic process (IEA)
Domains: Acyl transferase/acyl hydrolase/lysophospholipase; Ankyrin repeat; Ankyrin repeat-containing domain; Patatin/Phospholipase A2-related